microRNA: hsa-miR-4433a-5p
Species: Mus musculus
Database: miRTarBase
Content: experimentally tested microRNA to target interactions; genes are those of the organism named

Weak evidence from HITS-CLIP聽, PMID 24038734 (1):
- Map4 (microtubule-associated protein 4)
